PAN2 (PAN2 poly(A) specific ribonuclease subunit homolog (S. cerevisiae))
Signalling relations curated in SPIKE. Organism: Homo sapiens.

Interacts with: GAPDH (IP) [PMID 16713569]; KLF11 (IP) [PMID 16713569]